A KEGG ortholog group

## Pathways
* SNARE interactions in vesicular transport (map04130)

## Diseases
* Congenital muscular dystrophies (CMD/MDC) (H00590)
* Progressive myoclonic epilepsy (H00810)

## Functional classification
* KEGG Orthology (KO) > Brite Hierarchies > Protein families: genetic information processing > Membrane trafficking
* Membrane trafficking > SNARE > SNAP-25[N] (Qb) > Bos1 / Membrin

Name of this ortholog: Golgi SNAP receptor complex member 2
KEGG ortholog K08496
Symbol: GOSR2, BOS1

## Genes in model organisms
* Homo sapiens (human): GOSR2
* Mus musculus (house mouse): Gosr2
* Drosophila melanogaster (fruit fly): Dmel_CG4780
* Caenorhabditis elegans (nematode): memb-1, memb-2
* Saccharomyces cerevisiae (budding yeast): BOS1
* Arabidopsis thaliana (thale cress): MEMB11, MEMB12
* Rattus norvegicus (rat): Gosr2
* Danio rerio (zebrafish): gosr2
* Schizosaccharomyces pombe (fission yeast): bos1
* Oryza sativa japonica (Japanese rice): 4333608

## References
* Lowe SL et al. A SNARE involved in protein transport through the Golgi apparatus. Nature 389:881-4 (1997) PMID:9349823
